Organism: Salmonella agona (strain SL483)

Member: Acyl carrier protein, gene acpP (SeAg_B1990), UniProt B5F911
  Location: Cytoplasm
  Function: Carrier of the growing fatty acid chain in fatty acid biosynthesis.
  Evidence for the pathway: by sequence model
Member: 3-hydroxydecanoyl-[acyl-carrier-protein] dehydratase, gene fabA (SeAg_B1025), UniProt B5F1V1, EC 4.2.1.59, 5.3.3.14
  a (3R)-hydroxyacyl-[ACP] = a (2E)-enoyl-[ACP] + H2O [RHEA:13097]
  (3R)-hydroxydecanoyl-[ACP] = (2E)-decenoyl-[ACP] + H2O [RHEA:41860]
  (2E)-decenoyl-[ACP] = (3Z)-decenoyl-[ACP] [RHEA:23568]
  Location: Cytoplasm
  Evidence for the pathway: by sequence model

Pathway: fatty acid biosynthesis (lipid metabolism) in Salmonella agona (strain SL483).
